Regulator: AKT3
Type: protein
Organism: Homo sapiens
Identifier: Q9Y243
Protein name: RAC-gamma serine/threonine-protein kinase

Targets:
1. AKT3 up-regulates AGO2 by phosphorylation at Ser387. PMID 23603119, PMID 18476811
2. AKT3 up-regulates the activity of BMI1 by phosphorylation at Ser316. PMID 22505453
3. AKT3 up-regulates CHUK by phosphorylation at Thr23; target in IKK-complex. PMID 19609947
4. AKT3 up-regulates CREB1 by phosphorylation at Ser119. PMID 9829964
5. AKT3 up-regulates IKK-complex (complex) by phosphorylation. PMID 19609947
6. AKT3 up-regulates the activity of IWS1 by phosphorylation at Ser720, Thr721. PMID 24462114
7. AKT3 up-regulates the activity of NOS3 by phosphorylation at Ser615. PMID 24379783
8. AKT3 stabilizes POU5F1 by phosphorylation at Thr235. PMID 23041284
9. AKT3 up-regulates the activity of TBX3 by phosphorylation at Ser719. PMID 25595898
10. AKT3 up-regulates the activity of UPF1 by phosphorylation at Thr151. PMID 35675814
11. AKT3 down-regulates the activity of ADAR by phosphorylation at Thr1033. PMID 31095429
12. AKT3 down-regulates the activity of ADARB1 by phosphorylation at Thr553. PMID 31095429
13. AKT3 down-regulates BAD by phosphorylation at Ser99, Ser118. PMID 10949026
14. AKT3 down-regulates BRAF by phosphorylation at Ser364, Ser428. PMID 10869359
15. AKT3 down-regulates CASP9 by phosphorylation at Ser196. PMID 9812896
16. AKT3 down-regulates the activity of CYCS by phosphorylation at Tyr47. PMID 32781572
17. AKT3 down-regulates FOXO (protein family) by phosphorylation at Thr32, Ser315, Ser253. PMID 19188143
18. AKT3 destabilizes FOXO (protein family) by phosphorylation at Ser253, Thr32, Ser315. PMID 19951971
19. AKT3 down-regulates FOXO3 by phosphorylation at Ser315, Ser253, Thr32. PMID 19188143
20. AKT3 destabilizes FOXO3 by phosphorylation at Ser315, Thr32, Ser253. PMID 19951971
21. AKT3 down-regulates the activity of GSK3B by phosphorylation at Ser9. PMID 23552696
22. AKT3 down-regulates HSPB1 by phosphorylation at Ser82. PMID 19593530
23. AKT3 down-regulates STK3 by phosphorylation at Thr117. PMID 20231902
24. AKT3 down-regulates STK3/4 (protein family) by phosphorylation. PMID 20231902
25. AKT3 down-regulates STK4 by phosphorylation at Thr387. PMID 23431053
26. AKT3 increases the expression of JAG1 by transcriptional regulation (indirect). PMID 38402584